Reaction: NADPH + O2 + Methyl 4-tolyl sulfide <-> H2O + NADP+ + Methyl 4-tolyl sulfoxide (SABIO-RK)
MetaNetX Reaction: MNXR131375

Homo sapiens: flavin-containing monooxygenase (EC 1.14.13.8), FMO3 (P31513). Source: Functional characterization of genetic variants of human FMO3 associated with trimethylaminuria (PMID 17531949).
  - Methyl 4-tolyl sulfide + NADPH + O2 => H2O + NADP+ + Methyl 4-tolyl sulfoxide; rate law Michaelis-Menten; recombinant; pH 7.4, 37 °C; concentration(NADPH) 0.0005 M, concentration(Methyl 4-tolyl sulfide) 2e-05 to 0.005 M, kcat 0.2333 ± 0.01667 s^-1, Km(Methyl 4-tolyl sulfide) 0.000248 ± 2.8e-05 M
  - O2 + NADPH + Methyl 4-tolyl sulfide => Methyl 4-tolyl sulfoxide + H2O + NADP+
  - NADPH + O2 + Methyl 4-tolyl sulfide => Methyl 4-tolyl sulfoxide + NADP+ + H2O
  - Methyl 4-tolyl sulfide + NADPH + O2 => Methyl 4-tolyl sulfoxide + H2O + NADP+
  - Methyl 4-tolyl sulfide + NADPH + O2 => NADP+ + Methyl 4-tolyl sulfoxide + H2O
  - Methyl 4-tolyl sulfide + O2 + NADPH => NADP+ + H2O + Methyl 4-tolyl sulfoxide
Pseudomonas fluorescens: 4-hydroxyacetophenone monooxygenase (EC 1.14.13.84), hapE (Q93TJ5). Source: Substrate specificity and enantioselectivity of 4-hydroxyacetophenone monooxygenase (PMID 12514023).
  - O2 + Methyl 4-tolyl sulfide + NADPH + H+ => NADP+ + H2O + Methyl 4-tolyl sulfoxide; cofactor FAD; rate law Michaelis-Menten; recombinant; pH 7.5, 30 °C; concentration(NADPH) 0.00025 M, Km(Methyl 4-tolyl sulfide) 0.00037 ± 5e-05 M, kcat/Km(Methyl 4-tolyl sulfide) 2e+04 M^-1 s^-1, concentration(Methyl 4-tolyl sulfide) 0 to 0.0037 M, kcat 7.3 ± 0.6 s^-1